UDP-N-acetyl-alpha-D-glucosamine biosynthesis in Mycobacterium ulcerans (strain Agy99)

Class: Nucleotide-sugar biosynthesis

Sub-pathway: N-acetyl-alpha-D-glucosamine 1-phosphate from alpha-D-glucosamine 6-phosphate (route II)
Step 2 of 2: Bifunctional protein GlmU, gene glmU (MUL_4637), UniProt A0PW60, EC 2.7.7.23, 2.3.1.157
  alpha-D-glucosamine 1-phosphate + acetyl-CoA = N-acetyl-alpha-D-glucosamine 1-phosphate + CoA + H(+) [RHEA:13725]
  N-acetyl-alpha-D-glucosamine 1-phosphate + UTP + H(+) = UDP-N-acetyl-alpha-D-glucosamine + diphosphate [RHEA:13509]
  Cofactors: Mg(2+)
  Location: Cytoplasm
  Evidence for the pathway: by sequence model

Sub-pathway: UDP-N-acetyl-alpha-D-glucosamine from N-acetyl-alpha-D-glucosamine 1-phosphate
Step 1 of 1: Bifunctional protein GlmU, gene glmU (MUL_4637), UniProt A0PW60, EC 2.7.7.23, 2.3.1.157
  alpha-D-glucosamine 1-phosphate + acetyl-CoA = N-acetyl-alpha-D-glucosamine 1-phosphate + CoA + H(+) [RHEA:13725]
  N-acetyl-alpha-D-glucosamine 1-phosphate + UTP + H(+) = UDP-N-acetyl-alpha-D-glucosamine + diphosphate [RHEA:13509]
  Cofactors: Mg(2+)
  Location: Cytoplasm
  Evidence for the pathway: by sequence model
